Curated chemical-gene interactions, Comparative Toxicogenomics Database
Organism: Oryzias latipes

The compound results in decreased expression of protein:
- FMO1, FMO3 (PMID 12151634)

Effects on cell and tissue processes:
- [Carbamazepine affects the susceptibility to the compound] which results in increased negative regulation of intracellular estrogen receptor signaling pathway, in Tissues (PMID 28728110)
- [Chlorpyrifos affects the susceptibility to the compound] which results in increased negative regulation of intracellular estrogen receptor signaling pathway, in Tissues (PMID 28728110)
- [Diazinon affects the susceptibility to the compound] which results in increased negative regulation of intracellular estrogen receptor signaling pathway, in Tissues (PMID 28728110)
- [Diuron affects the susceptibility to the compound] which results in increased negative regulation of intracellular estrogen receptor signaling pathway, in Tissues (PMID 28728110)
- [fipronil affects the susceptibility to the compound] which results in increased negative regulation of intracellular estrogen receptor signaling pathway, in Tissues (PMID 28728110)
- [propiconazole affects the susceptibility to the compound] which results in increased negative regulation of intracellular estrogen receptor signaling pathway, in Tissues (PMID 28728110)
- [triclocarban affects the susceptibility to the compound] which results in increased negative regulation of intracellular estrogen receptor signaling pathway, in Tissues (PMID 28728110)
- [2,4-Dichlorophenoxyacetic Acid affects the susceptibility to the compound] which results in increased positive regulation of intracellular estrogen receptor signaling pathway, in Tissues (PMID 28728110)
- [4-nonylphenol affects the susceptibility to the compound] which results in increased positive regulation of intracellular estrogen receptor signaling pathway, in Tissues (PMID 28728110)
- [bisphenol A affects the susceptibility to the compound] which results in increased positive regulation of intracellular estrogen receptor signaling pathway, in Tissues (PMID 28728110)
- [clorophene affects the susceptibility to the compound] which results in increased positive regulation of intracellular estrogen receptor signaling pathway, in Tissues (PMID 28728110)
- [cyprodinil affects the susceptibility to the compound] which results in increased positive regulation of intracellular estrogen receptor signaling pathway, in Tissues (PMID 28728110)
- [Diclofenac affects the susceptibility to the compound] which results in increased positive regulation of intracellular estrogen receptor signaling pathway, in Tissues (PMID 28728110)
- [Mefenamic Acid affects the susceptibility to the compound] which results in increased positive regulation of intracellular estrogen receptor signaling pathway, in Tissues (PMID 28728110)
- [perfluorooctanoic acid affects the susceptibility to the compound] which results in increased positive regulation of intracellular estrogen receptor signaling pathway, in Tissues (PMID 28728110)
- [triphenyl phosphate affects the susceptibility to the compound] which results in increased positive regulation of intracellular estrogen receptor signaling pathway, in Tissues (PMID 28728110)

Compound: Testosterone (MeSH D013739)
